MNXR122031: RXN-7780.c

Reaction: isowighteone (MNXM105849) + diphosphate (MNXM11) = dimethylallyl diphosphate (MNXM132) + genistein (MNXM1476) + H(+) (MNXM1)
Mass and charge balanced.
Compounds:
- isowighteone (MNXM105849; chebi:69749), C20H18O5, charge 0, SMILES CC(C)=CCC1=C(O)C=CC(C2=COC3=C(C2=O)C(O)=CC(O)=C3)=C1
- diphosphate (MNXM11; chebi:33019), HO7P2, charge -3, SMILES [H]OP(=O)([O-])OP(=O)([O-])[O-]
- dimethylallyl diphosphate (MNXM132; chebi:57623), C5H9O7P2, charge -3, SMILES CC(C)=CCOP(=O)([O-])OP(=O)([O-])[O-]
- genistein (MNXM1476; chebi:74224), C15H9O5, charge -1, SMILES O=C1C(C2=CC=C(O)C=C2)=COC2=C1C(O)=CC([O-])=C2
- H(+) (MNXM1; mnx:PROTON), H, charge 1, SMILES [H+]
EC numbers: 2.5.1; 2.5.1.-; 2.5.1.1 (dimethylallyltranstransferase)

The same reaction in each source database:
- MetaCyc RXN-7780: genistein + prenyl diphosphate => isowighteone + diphosphate
- ModelSEED rxn24437 (RXN-7780.c): DMAPP + Genistein = PPi + H+ + 3'-prenyl-5,7,4'-trihydroxyisoflavone
- ModelSEED rxn28367 (RXN-7780.d): DMAPP + Genistein = PPi + H+ + 3'-prenyl-5,7,4'-trihydroxyisoflavone
